Protoporphyrin-IX biosynthesis in Escherichia coli O9:H4 (strain HS)

Class: Porphyrin-containing compound metabolism

Sub-pathway: 5-aminolevulinate from L-glutamyl-tRNA(Glu)
Step 1 of 2: Glutamyl-tRNA reductase, gene hemA (EcHS_A1315), UniProt A7ZZE6, EC 1.2.1.70
  (S)-4-amino-5-oxopentanoate + tRNA(Glu) + NADP(+) = L-glutamyl-tRNA(Glu) + NADPH + H(+) [RHEA:12344]
  Function: Catalyzes the NADPH-dependent reduction of glutamyl-tRNA(Glu) to glutamate 1-semialdehyde (GSA).
  Evidence for the pathway: by sequence model
Step 2 of 2: Glutamate-1-semialdehyde 2,1-aminomutase, gene hemL (EcHS_A0158), UniProt A7ZWA2, EC 5.4.3.8
  (S)-4-amino-5-oxopentanoate = 5-aminolevulinate [RHEA:14265]
  Cofactors: pyridoxal 5'-phosphate
  Location: Cytoplasm
  Evidence for the pathway: by sequence model

Sub-pathway: coproporphyrinogen-III from 5-aminolevulinate
Step 4 of 4: Uroporphyrinogen decarboxylase, gene hemE (EcHS_A4231), UniProt A8A797, EC 4.1.1.37
  uroporphyrinogen III + 4 H(+) = coproporphyrinogen III + 4 CO2 [RHEA:19865]
  Location: Cytoplasm
  Function: Catalyzes the decarboxylation of four acetate groups of uroporphyrinogen-III to yield coproporphyrinogen-III.
  Evidence for the pathway: by sequence model

Sub-pathway: protoporphyrinogen-IX from coproporphyrinogen-III (O2 route)
Step 1 of 1: Oxygen-dependent coproporphyrinogen-III oxidase, gene hemF (EcHS_A2573), UniProt A8A2T4, EC 1.3.3.3
  coproporphyrinogen III + O2 + 2 H(+) = protoporphyrinogen IX + 2 CO2 + 2 H2O [RHEA:18257]
  Cofactors: Mn(2+)
  Location: Cytoplasm
  Evidence for the pathway: by sequence model
